Curated chemical-gene interactions, Comparative Toxicogenomics Database
Organism: Homo sapiens

The compound results in decreased phosphorylation of protein:
- AKT1, AKT2, AKT3, MTOR, PIK3R1 (PMID 37751786)

The compound results in increased expression of protein:
- BAX, BECN1 (PMID 37751786)

The compound results in increased cleavage of protein:
- CASP3 (PMID 37751786)

Interactions in context:
- Acetylcysteine inhibits the reaction [the compound results in decreased phosphorylation of AKT1 protein] (PMID 37751786)
- Acetylcysteine inhibits the reaction [the compound results in decreased phosphorylation of AKT2 protein] (PMID 37751786)
- Acetylcysteine inhibits the reaction [the compound results in decreased phosphorylation of AKT3 protein] (PMID 37751786)
- Acetylcysteine inhibits the reaction [the compound results in increased expression of BECN1 protein] (PMID 37751786)
- Acetylcysteine inhibits the reaction [the compound results in increased expression of and results in increased lipidation of MAP1LC3B protein] (PMID 37751786)
- the compound results in increased expression of and results in increased lipidation of MAP1LC3B protein (PMID 37751786)
- Acetylcysteine inhibits the reaction [the compound results in decreased phosphorylation of MTOR protein] (PMID 37751786)
- Acetylcysteine inhibits the reaction [the compound results in decreased phosphorylation of PIK3R1 protein] (PMID 37751786)

Effects on cell and tissue processes:
- the compound promotes the reaction [Calcium Ionophores results in increased histamine secretion mediated by immunoglobulin], in Basophils (PMID 2418089)
- the compound promotes the reaction [Diatrizoate results in increased histamine secretion mediated by immunoglobulin], in Basophils (PMID 2418089)
- the compound results in increased negative regulation of G2/M transition of mitotic cell cycle, in A549 Cells (PMID 37751786)
- the compound results in increased negative regulation of mitochondrial membrane potential, in A549 Cells (PMID 37751786)
- the compound results in increased positive regulation of apoptotic process, in A549 Cells (PMID 37751786)
- [[the compound results in increased positive regulation of reactive oxygen species biosynthetic process] which results in increased positive regulation of autophagy] which results in increased positive regulation of apoptotic process, in A549 Cells (PMID 37751786)
- [the compound results in increased positive regulation of reactive oxygen species biosynthetic process] which results in increased positive regulation of autophagy, in A549 Cells (PMID 37751786)
- the compound results in increased positive regulation of reactive oxygen species biosynthetic process, in A549 Cells (PMID 37751786)
- the compound results in increased regulation of cytoplasmic microtubule depolymerization, in A549 Cells (PMID 37751786)

Compound: Deuterium Oxide (MeSH D017666)
